a neolactoside nLc6Cer + GDP-beta-L-fucose = beta-D-Gal-(1->4)-[alpha-L-Fuc-(1->3)]-beta-D-GlcNAc-(1->3)-beta-D-Gal-(1->4)-beta-D-GlcNAc-(1->3)-beta-D-Gal-(1->4)-beta-D-Glc-(1<->1')-Cer + GDP + H(+)
Rhea reaction RHEA:48368

Left side:
- a neolactoside nLc6Cer [β-D-Gal-(1→4)-β-D-GlcNAc-(1→3)-β-D-Gal-(1→4)-β-D-GlcNAc-(1→3)-β-D-Gal-(1→4)-β-D-Glc-Cer]: CHEBI:90357; formula C44H73N3O33R2, charge 0; SMILES *C(=O)N[C@@H](CO[C@@H]1O[C@H](CO)[C@@H](O[C@@H]2O[C@H](CO)[C@H](O)[C@H](O[C@@H]3O[C@H](CO)[C@@H](O[C@@H]4O[C@H](CO)[C@H](O)[C@H](O[C@@H]5O[C@H](CO)[C@@H](O[C@@H]6O[C@H](CO)[C@H](O)[C@H](O)[C@H]6O)[C@H](O)[C@H]5NC(C)=O)[C@H]4O)[C@H](O)[C@H]3NC(C)=O)[C@H]2O)[C@H](O)[C@H]1O)[C@@H](*)O
- GDP-beta-L-fucose [GDP-β-L-fucose(2−)]: CHEBI:57273; formula C16H23N5O15P2, charge -2; SMILES C[C@@H]1O[C@H](OP(=O)([O-])OP(=O)([O-])OC[C@H]2O[C@@H](n3cnc4c(=O)[nH]c(N)nc43)[C@H](O)[C@@H]2O)[C@@H](O)[C@H](O)[C@@H]1O
Right side:
- beta-D-Gal-(1->4)-[alpha-L-Fuc-(1->3)]-beta-D-GlcNAc-(1->3)-beta-D-Gal-(1->4)-beta-D-GlcNAc-(1->3)-beta-D-Gal-(1->4)-beta-D-Glc-(1<->1')-Cer [β-D-Gal-(1→4)-[α-L-Fuc-(1→3)]-β-D-GlcNAc-(1→3)-β-D-Gal-(1→4)-β-D-GlcNAc-(1→3)-β-D-Gal-(1→4)-β-D-Glc-(1↔1')-Cer]: CHEBI:90360; formula C50H83N3O37R2, charge 0; SMILES *C(=O)N[C@@H](CO[C@@H]1O[C@H](CO)[C@@H](O[C@@H]2O[C@H](CO)[C@H](O)[C@H](O[C@@H]3O[C@H](CO)[C@@H](O[C@@H]4O[C@H](CO)[C@H](O)[C@H](O[C@@H]5O[C@H](CO)[C@@H](O[C@@H]6O[C@H](CO)[C@H](O)[C@H](O)[C@H]6O)[C@H](O[C@@H]6O[C@@H](C)[C@@H](O)[C@@H](O)[C@@H]6O)[C@H]5NC(C)=O)[C@H]4O)[C@H](O)[C@H]3NC(C)=O)[C@H]2O)[C@H](O)[C@H]1O)[C@@H](*)O
- GDP [GDP(3−)]: CHEBI:58189; formula C10H12N5O11P2, charge -3; SMILES Nc1nc2c(ncn2[C@@H]2O[C@H](COP(=O)([O-])OP(=O)([O-])[O-])[C@@H](O)[C@H]2O)c(=O)[nH]1
- H(+) [hydron]: CHEBI:15378; formula H, charge 1; SMILES [H+]
Reaction SMILES (left to right): *C(=O)N[C@@H](CO[C@@H]1O[C@H](CO)[C@@H](O[C@@H]2O[C@H](CO)[C@H](O)[C@H](O[C@@H]3O[C@H](CO)[C@@H](O[C@@H]4O[C@H](CO)[C@H](O)[C@H](O[C@@H]5O[C@H](CO)[C@@H](O[C@@H]6O[C@H](CO)[C@H](O)[C@H](O)[C@H]6O)[C@H](O)[C@H]5NC(C)=O)[C@H]4O)[C@H](O)[C@H]3NC(C)=O)[C@H]2O)[C@H](O)[C@H]1O)[C@@H](*)O.C[C@@H]1O[C@H](OP(=O)([O-])OP(=O)([O-])OC[C@H]2O[C@@H](N3/C=N\C4=C3N=C(N)NC4=O)[C@H](O)[C@@H]2O)[C@@H](O)[C@H](O)[C@@H]1O>>*C(=O)N[C@@H](CO[C@@H]1O[C@H](CO)[C@@H](O[C@@H]2O[C@H](CO)[C@H](O)[C@H](O[C@@H]3O[C@H](CO)[C@@H](O[C@@H]4O[C@H](CO)[C@H](O)[C@H](O[C@@H]5O[C@H](CO)[C@@H](O[C@@H]6O[C@H](CO)[C@H](O)[C@H](O)[C@H]6O)[C@H](O[C@@H]6O[C@@H](C)[C@@H](O)[C@@H](O)[C@@H]6O)[C@H]5NC(C)=O)[C@H]4O)[C@H](O)[C@H]3NC(C)=O)[C@H]2O)[C@H](O)[C@H]1O)[C@@H](*)O.NC1=NC2=C(N=CN2[C@@H]2O[C@H](COP(=O)([O-])OP(=O)([O-])[O-])[C@@H](O)[C@H]2O)C(=O)N1.[H+]
Status: approved, chemically balanced.
General form of 1 reaction(s):
- a neolactoside nLc6Cer(d18:1(4E)) + GDP-beta-L-fucose = a neolactoside V(3)-alpha-Fuc-nLc6Cer(d18:1(4E)) + GDP + H(+) (RHEA:77723)

Enzymes curated in Swiss-Prot (4 proteins, 4 organisms):
- Homo sapiens (Human): FUT6, 4-galactosyl-N-acetylglucosaminide 3-alpha-L-fucosyltransferase FUT6 (P51993; physiological direction left-to-right; experimental; PMID:17604274)
- Gorilla gorilla gorilla (Western lowland gorilla): FUT6, 4-galactosyl-N-acetylglucosaminide 3-alpha-L-fucosyltransferase FUT6 (Q8HYJ6; physiological direction left-to-right; by similarity)
- Pan troglodytes (Chimpanzee): FUT6, 4-galactosyl-N-acetylglucosaminide 3-alpha-L-fucosyltransferase FUT6 (P56434; physiological direction left-to-right; by similarity)
- Pongo pygmaeus (Bornean orangutan): FUT6, 4-galactosyl-N-acetylglucosaminide 3-alpha-L-fucosyltransferase FUT6 (Q9GKU6; physiological direction left-to-right; by similarity)

Literature: PMID:17604274
